Glucose metabolism in cancer cells
Role of Glucose Metabolic Reprogramming in Breast Cancer Progression and Drug Resistance. Pan Lei, et al. Cancers (Basel). 2023 Jul;15(13). PMC10341343, F2

Glucose metabolism in cancer cells. The flux of glucose metabolism in cancer cells is characterized by an increase in glucose uptake and aerobic glycolysis, involving a series of reactions that convert glucose into pyruvate. The red color indicates enzymes that are overexpressed in breast cancer cells. The thick arrow indicates the favored flux in breast cancer cells. The thin arrow indicates the unfavored flux in breast cancer cells. The curved arrows indicate the TCA cycle. The dotted arrow indicates the serine biosynthesis pathway. HK: hexokinase; G6P: glucose 6-phosphate; F6P: fructose 6-phosphate; UDP-GlcNAc: uridine diphosphate N-acetylglucosamine; GPI: glucose-6-phosphate isomerase; Rib-5P: ribofuranose 5-phosphate; PFK: phosphofructokinase; F1,6BP: fructose 1,6-bisphosphate; F2,6BP: fructose 2,6-bisphosphate; G3P: glyceraldehyde 3-phosphate; GAPDH: glyceraldehyde 3-phosphate dehydrogenase; 1,3BPG: 1,3-bisphosphoglycerate; PGK: phosphoglycerate kinase; 3PG: 3-phosphoglyceric acid; PHGDH: phosphoglycerate dehydrogenase; PGAM: phosphoglycerate mutase; 2PG: 2-phosphoglycerate; ENO: enolase; PEP: polyestradiol phosphate; PK: pyruvate kinase; LDH: lactate dehydrogenase; 3P-HydPyr: 3-phosphonooxypyruvate; PDC: pyruvate dehydrogenase complex; PDK: pyruvate dehydrogenase kinase; TCA cycle: tricarboxylic acid cycle; PPP: pentose phosphate pathway

Automatic matches of the figure's words to Homo sapiens gene names (unchecked): GPI, F2, PFKFB3, PFKFB4, GAPDH, PGK1, PHGDH, PGAM1, LDHA, LDHB, PDC
